Klrb1b (MGI:MGI:107539)
GO-CAM causal activity model. Organism: Mus musculus.

Annotated activities:
- Klrb1b has identical protein binding [PMID 10229823]
- Klrb1b acts causally upstream of or within negative regulation of natural killer cell mediated cytotoxicity [PMID 12858173]
- Klrb1b has protein binding; input Ptpn6 [PMID 10229828]
- Klrb1b has protein binding; input Clec2d [PMID 14990792]
- Klrb1b has signaling receptor activity [PMID 10229828]
Other statements:
- Klrb1b (located in external side of plasma membrane (part of natural killer cell)) [PMID 12858173]
- Klrb1b (located in external side of plasma membrane) [PMID 10229828]
- Klrb1b (located in plasma membrane) [PMID 10229823]
- Klrb1b (located in plasma membrane) [PMID 19535641]